Reaction: hydrogencarbonate (MNXM1094693) [side 1] + para-hydroxyatorvastatin (MNXM159201) [side 2] = hydrogencarbonate (MNXM1094693) [side 2] + para-hydroxyatorvastatin (MNXM159201) [side 1]
Mass and charge balanced. Transport between compartments.
Compounds:
- hydrogencarbonate (MNXM1094693; chebi:17544), CHO3, charge -1, SMILES [H]OC(=O)[O-]
- para-hydroxyatorvastatin (MNXM159201; chebi:168285), C33H35FN2O6, charge 0, SMILES CC(C)C1=C(C(=O)NC2=CC=C(O)C=C2)C(C2=CC=CC=C2)=C(C2=CC=C(F)C=C2)N1CCC(O)CC(O)CC(=O)O

The same reaction in each source database:
- BiGG: Bicarbonate [extracellular] + 4-hydroxy-atorvastatin-acid / para-hydroxy-atorvastatin acid [cytosol] = Bicarbonate [cytosol] + 4-hydroxy-atorvastatin-acid / para-hydroxy-atorvastatin acid [extracellular]
- VMH: Bicarbonate [cytosol] + 4-hydroxy-atorvastatin-acid / para-hydroxy-atorvastatin acid [extracellular] => Bicarbonate [extracellular] + 4-hydroxy-atorvastatin-acid / para-hydroxy-atorvastatin acid [cytosol]

Names: Uptake of 4-hydroxy-atorvastatin-acid into hepatocytes

Source identifiers: BiGG 4HATVACIDthc, VMH 4HATVACIDthc
MetaNetX MNXR154011
